ADP-L-glycero-beta-D-manno-heptose biosynthesis in Bordetella petrii (strain ATCC BAA-461 / DSM 12804 / CCUG 43448 / CIP 107267 / Se-1111R)

Class: Nucleotide-sugar biosynthesis

Sub-pathway: ADP-L-glycero-beta-D-manno-heptose from D-glycero-beta-D-manno-heptose 7-phosphate
Step 4 of 4: ADP-L-glycero-D-manno-heptose-6-epimerase, gene hldD (Bpet1895), UniProt A9IJJ7, EC 5.1.3.20
  ADP-D-glycero-beta-D-manno-heptose = ADP-L-glycero-beta-D-manno-heptose [RHEA:17577]
  Cofactors: NADP(+)
  Evidence for the pathway: by sequence model
